SMC3: innate immunity interactions
Curated in InnateDB. Organism: Homo sapiens.

- CDK2 interacts with SMC3 (physical association). coimmunoprecipitation, embryonic stem cell line, PMID 21319273; affinity chromatography technology, PMID 21319273
- Complex of 9 interactors (physical association). anti bait coimmunoprecipitation, epithelial cell, cervical cancer cell line, PMID 24299456
- EED interacts with SMC3 (physical association). anti bait coimmunoprecipitation, epithelial cell, prostate gland, PMID 24457600; affinity chromatography technology, PMID 24457600
- MECOM interacts with SMC3 (physical association). anti bait coimmunoprecipitation, epithelial cell, ovary adenocarcinoma cell line, PMID 23858473
- RNF2 interacts with SMC3 (physical association). anti bait coimmunoprecipitation, epithelial cell, prostate gland, PMID 24457600; affinity chromatography technology, PMID 24457600
- SUZ12 interacts with SMC3 (physical association). anti bait coimmunoprecipitation, epithelial cell, prostate gland, PMID 24457600; affinity chromatography technology, PMID 24457600